Candidate Homo sapiens genes, from OCR of the figure and alias matching: PFKFB3, ATM, ATR, IL10
Candidate Mus musculus genes, from OCR of the figure and alias matching: Pfkfb3, Atm, Atr, Il10

Caption: PFKFB3 is critical in cartilage under physiological conditions by inhibiting NF-κB activation and promoting DNA repair. In the progression of osteoarthritis, reduced PFKFB3 expression activates the NF-κB signaling pathway and impairs DNA repair, leading to increased levels of proinflammatory factors, as well as accumulated DNA damage and chondrocyte senescence
Paper: The glycolytic enzyme PFKFB3 alleviates DNA damage and chondrocyte senescence in osteoarthritis. Bo Liu, et al. Cell Death Discov. 2026;12(NA). PMC12848158, F7
Pathway figure: PFKFB3 alleviates chondrocyte DNA damage and senescence in osteoarthritis
